# Enterobacteriaceae phage serine recombinase
KEGG ortholog K21528
Symbol: gin
EC: 3.1.22.-, 6.5.1.-

Functional classification:
KEGG Orthology (KO) > Brite Hierarchies > Viral protein families > Viral proteins
Viral proteins > dsDNA viruses (phages) > Escherichia phage

Genes in model organisms:
Escherichia coli K-12 MG1655: pinE

Cross-references:
COG: COG1961

References:
Klippel A et al. The DNA invertase Gin of phage Mu: formation of a covalent complex with DNA via a phosphoserine at amino acid position 9. EMBO J 7:1229-37 (1988) PMID:3042382
Mertens G et al. Site-specific recombination in bacteriophage Mu: characterization of binding sites for the DNA invertase Gin. EMBO J 7:1219-27 (1988) PMID:3042381
Kahmann R et al. G inversion in bacteriophage Mu DNA is stimulated by a site within the invertase gene and a host factor. Cell 41:771-80 (1985) PMID:3159478
